ABC transporter dipeptide (TC 3.A.1.5.2) (SEED subsystem)

Functional roles, each with the reactions it catalyses.

Dipeptide-binding ABC transporter, periplasmic substrate-binding component (TC 3.A.1.5.2)
  H2O [inside] + ATP [inside] + ala-L-asp-L [outside] => ADP [inside] + Phosphate [inside] + H+ [inside] + ala-L-asp-L [inside] (rxn05533)
  H2O [inside] + ATP [inside] + gly-glu-L [outside] => ADP [inside] + Phosphate [inside] + H+ [inside] + gly-glu-L [inside] (rxn05534)
  H2O [inside] + ATP [inside] + Gly-Met [outside] => ADP [inside] + Phosphate [inside] + H+ [inside] + Gly-Met [inside] (rxn05535)
  H2O [inside] + ATP [inside] + met-L-ala-L [outside] => ADP [inside] + Phosphate [inside] + H+ [inside] + met-L-ala-L [inside] (rxn05536)
  H2O [inside] + ATP [inside] + gly-asp-L [outside] => ADP [inside] + Phosphate [inside] + H+ [inside] + gly-asp-L [inside] (rxn05537)
  H2O [inside] + ATP [inside] + gly-pro-L [outside] => ADP [inside] + Phosphate [inside] + H+ [inside] + gly-pro-L [inside] (rxn05538)
  H2O [inside] + ATP [inside] + Cys-Gly [outside] => ADP [inside] + Phosphate [inside] + H+ [inside] + Cys-Gly [inside] (rxn05539)
  H2O [inside] + ATP [inside] + Ala-Gln [outside] => ADP [inside] + Phosphate [inside] + H+ [inside] + Ala-Gln [inside] (rxn05540)
  H2O [inside] + ATP [inside] + ala-L-glu-L [outside] => ADP [inside] + Phosphate [inside] + H+ [inside] + ala-L-glu-L [inside] (rxn05541)
  H2O [inside] + ATP [inside] + L-alanylglycine [outside] => ADP [inside] + Phosphate [inside] + H+ [inside] + L-alanylglycine [inside] (rxn05542)
  H2O [inside] + ATP [inside] + Ala-His [outside] => ADP [inside] + Phosphate [inside] + H+ [inside] + Ala-His [inside] (rxn05543)
  H2O [inside] + ATP [inside] + Ala-Leu [outside] => ADP [inside] + Phosphate [inside] + H+ [inside] + Ala-Leu [inside] (rxn05544)
  H2O [inside] + ATP [inside] + ala-L-Thr-L [outside] => ADP [inside] + Phosphate [inside] + H+ [inside] + ala-L-Thr-L [inside] (rxn05545)
  H2O [inside] + ATP [inside] + gly-asn-L [outside] => ADP [inside] + Phosphate [inside] + H+ [inside] + gly-asn-L [inside] (rxn05546)
  H2O [inside] + ATP [inside] + Gly-Gln [outside] => ADP [inside] + Phosphate [inside] + H+ [inside] + Gly-Gln [inside] (rxn05547)
  H2O [inside] + ATP [inside] + Gly-Cys [outside] => ADP [inside] + Phosphate [inside] + H+ [inside] + Gly-Cys [inside] (rxn12848)
  H2O [inside] + ATP [inside] + Gly-Leu [outside] => ADP [inside] + Phosphate [inside] + H+ [inside] + Gly-Leu [inside] (rxn12849)
  H2O [inside] + ATP [inside] + Gly-Phe [outside] => ADP [inside] + Phosphate [inside] + H+ [inside] + Gly-Phe [inside] (rxn12850)
  H2O [inside] + ATP [inside] + Gly-Tyr [outside] => ADP [inside] + Phosphate [inside] + H+ [inside] + Gly-Tyr [inside] (rxn12851)

Class: Membrane Transport > ABC transporters